Organism: Homo sapiens
Source: scConnect, family

Members (4):
1. SLC6A14, SLC6A5, SLC6A7, SLC6A9

Category: Glycine transporter subfamily